The RhoA-ROCK Signaling Pathway in the Endothelial H2S Production and Vasodilation in Rat Cerebral Arteries
Roles of the RhoA-ROCK Signaling Pathway in the Endothelial H2S Production and Vasodilation in Rat Cerebral Arteries. Shuo Chen, et al. ACS Omega. 2022 Jun 7;7(22):18498-18508. PMC9178624, F9

Schematic diagram of the proposed role of the RhoA-ROCK signaling pathway in the endothelial H2S production and vasodilation in rat cerebral arteries. Acetylcholine (ACh) acting on the M receptor in the endothelial cell results in increases in CSE and 3-MST protein expression and H2S production. There is an interaction of reciprocal inhibition between the H2S and the RhoA. The H2S released from endothelial cell inhibits the RhoA-ROCK signaling pathway in the vascular smooth muscle cell, and the inhibition reduces phosphorylation of MLC (p-MLC) and intracellular free Ca2+ concentration ([Ca2+]i) and leads to a subsequent relaxation of the vascular smooth muscle cell.

Text mining of the figure suggests these Mus musculus genes: H2-S, Th, Rhoa
